Type: protein
Organism: Homo sapiens

Curated causal relations that act on it:
- BMP7 (Bone morphogenetic protein 7) up-regulates [this protein] by binding.
  Evidence (PMID 9748228; Homo sapiens): We show that bmp7 and activin bind to the same type ii receptors, actrii and iib, but recruit distinct type i receptors into heteromeric receptor complexes
- INHBA (Inhibin beta A chain) up-regulates the activity of [this protein] by binding.
  Evidence (PMID 1646080; Homo sapiens): A protein of 494 amino acids comprising a ligand-binding extracellular domain, a single membrane-spanning domain, and an intracellular kinase domain with predicted serine/threonine specificity. 125I-activin A binds to transfected COS cells with an affinity of 180 pM and can be competed by activin A, activin B, and inhibin A, but not by transforming growth factor beta 1.
- TDGF1 (Protein Cripto) down-regulates [this protein] by binding.
  Evidence (PMID 12682303; Homo sapiens, HEK-293 cell): Here we show that cripto can form a complex with activin and actrii/iib cripto inhibited crosslinking of activin to alk4 and the association of alk4 with actrii/iib.

Regulated entity: ACVR2A
Identifier: P27037
Protein name: Activin receptor type-2A